Regulon: speF regulon
Species: Nitrobacter winogradskyi Nb-255
Database: RegPrecise 3
Biological process: Ornithine degradation
Regulator family: RF00518
Regulog: speF - Rhizobiales
Regulator type: RNA regulatory element
Size: 1 genes in 1 operons
Method: comparative genomics reconstruction; positions are relative to the first gene's start codon

Regulated operons:
- speF. Element: TACTGCCCAATTTCG... at -485 (score 168.8). Genes: speF (Nwi_0924): Ornithine decarboxylase (EC 4.1.1.17) / Arginine decarboxylase (EC 4.1.1.19).
